A drug

[Efficacy]
* Diagnostic (bone disorder), Radioactive agent

This drug is Technetium (99mTc) hydroxymethylene diphosphonate.
KEGG drug D08764
Also called: Clear bone (TN)

[Classification]
* Therapeutic category of drugs in Japan > 4  Agents affecting cellular function > 43  Radioactive drugs > 430  Radioactive drugs > 4300  Radioactive drugs

[Comment]
* Therapeutic category: 4300
* Product: D08764<JP>

[Cross-references]
* PubChem: 96025447
